Automatic matches of the figure's words to Homo sapiens gene names (unchecked): RPS2, DRD1, RRS1, AGO4

Caption: The epigenetic regulatory mechanisms act coordinately in reprogramming gene expression when plants encounter biotic stress. The known factors in Arabidopsis that regulate the biotic stress involve small RNAs, RdDM, methylation and demethylation of DNA, histone modification, and chromatin remodelers, which are present here. (A) Small RNAs participate in conical and non-canonical RdDM pathways to regulate DNA methylation on TEs and defense-related genes. The RDR2- and DCL3-dependent hc-siRNAs are key components in PolIV-RDR2-DCL3-AGO4-PolV-DRM2, the conical RdDM pathway, which establish and reinforce DNA methylation at TEs and regulate the nearby defense response genes. The siRNAs derived from mRNA precursor, TE non-coding RNAs (TE ncRNAs), inverted repeats, or dsRNAs produced by RDR6 are processed by DCL2/4 also participate in establishing the DNA methylation and regulate the expression of defense-related genes. (B) Deposition of DNA methylation and on the NLRs, PRRs, or defense response genes leads to a transcriptionally suppressed status. Other components acting with the chromatin remodeler SWP73A (dark red oval) are not clear (unknown component is shown in gray oval). RdDM components including PolIV and PolV, DCLs, RDRs, AGO4/6, and DRD1 are shown in a dark green oval. DNA methyltransferases DRM2, MET1, and CMT3 are shown in a light green oval. SWI2/SNF2-like ATPases Decreased DNA Methylation 1 (DDM1), Swi2/Snf2-related 1 (SWR1), and Classy1 (CLSY1) are shown in an orange oval. The H3K9me2 reader EDM2 is shown in the light brown oval. Mutant plants that display a resistant phenotype to pathogen (such as Pst) relying on an SA-dependent response are surrounded with a red outline, whereas the blue outline indicates a more susceptible phenotype.
Paper: Coordinated Epigenetic Regulation in Plants: A Potent Managerial Tool to Conquer Biotic Stress. Chien-Yu Huang, et al. Front Plant Sci. 2021;12:795274. PMC8762163, F1
Pathway figure: Coordinated Epigenetic Regulation in Plants: A Potent Managerial Tool to Conquer Biotic Stress
